Relations of Homo sapiens RNU6-306P in Comparative Toxicogenomics Database, through Pathway Commons

RNU6-306P is affected by Glyphosate [PMID 28711546].